# (3S)-2,3-epoxy-2,3-dihydrosqualene mutase (cyclizing, friedelin-forming)
KEGG reaction R09910

[Equation]
(S)-2,3-Epoxysqualene <=> Friedelin

[Compounds]
(S)-2,3-Epoxysqualene (C01054, C30H50O)
Friedelin (C08626, C30H50O)

[Substrate-product pairs]
(S)-2,3-Epoxysqualene / Friedelin (RC02715)

[Enzymes]
friedelin synthase (EC 5.4.99.50)

[Cross-references]
RHEA: 31866
